cup-9 (WB:WBGene00000849)
GO-CAM causal activity model. Organism: Caenorhabditis elegans.

Annotated activities:
- WBGene00000849 acts causally upstream of or within endocytosis [mutant phenotype: PMID 11560892]